Context-dependent modulation of nutrient-sensing pathways in skeletal muscle
From Growth Trajectory to Functional Decline: Age-Contextualized Nutritional Strategies for Muscle Vulnerability. A Narrative Review. Luisa Malaguarnera, et al. Nutrients. 2026 May;18(9). PMC13164821, F2

Context-dependent modulation of nutrient-sensing pathways in skeletal muscle. Skeletal muscle protein turnover is regulated by conserved nutrient-sensing and metabolic pathways integrating anabolic signaling, energy status, inflammation, and mitochondrial function. Central regulatory nodes—including mTORC1, AKT, AMPK, NF-κB, FOXO, and mitochondrial bioenergetics—form a shared network that determines the balance between protein synthesis and degradation. Dietary components such as amino acids, omega-3 fatty acids, vitamin D, creatine, polyphenols, and micronutrients converge on these pathways, modulating anabolic efficiency, inflammatory tone, and metabolic flexibility. However, the biological impact of these nutrients is not intrinsic but depends on the physiological context in which these pathways operate. In pediatric muscle, high anabolic responsiveness allows efficient activation of mTORC1-dependent protein synthesis, supported by preserved insulin sensitivity, active satellite cell function, and a controlled inflammatory environment, promoting muscle accretion and growth. In aging muscle, reduced anabolic responsiveness, characterized by impaired leucine sensing, diminished AKT–mTORC1 signaling, chronic low-grade inflammation, mitochondrial dysfunction, and neuromuscular decline, limits the effectiveness of nutrient-derived anabolic stimuli and favors protein degradation and functional decline. Thus, muscle phenotype emerges from context-dependent tuning of shared molecular pathways rather than from condition-specific mechanisms, highlighting the need for integrated nutritional strategies targeting both metabolic and functional outcomes. Arrow direction and color indicate relative pathway activity and do not imply mutually exclusive processes: green arrows denote anabolic predominance, red arrows indicate catabolic/inflammatory predominance, and bidirectional arrows indicate dynamic balance between protein synthesis and degradation. Abbreviations: AKT, protein kinase B; AMPK, AMP-activated protein kinase; GH, growth hormone; IGF-1, insulin-like growth factor-1; mTORC1, mechanistic target of rapamycin complex 1; PI3K, phosphoinositide 3-kinase
